MNXR96544: CDIPTr 20 4 20 4

Reaction: CMP (MNXM1103302) + Pail hs 20 4 20 4 (MNXM147543) = myo-inositol (MNXM1105941) + Cdpdag hs 20 4 20 4 (MNXM148153)
Not balanced or not checked.

The same reaction in each source database:
- BiGG CDIPTr_20_4_20_4 (CDIPTr 20 4 20 4): CMP C9H12N3O8P + H+ + Pail hs 20 4 20 4[c] = Myo-Inositol + Cdpdag hs 20 4 20 4[c]
